A compound

[Properties]
  Formula: C81H122O39
  Exact mass: 1718.7563
  Mol weight: 1719.81

[Classification]
  Phytochemical compounds > Terpenoids > Triterpenoids (C30) > Dammarenes

The compound described above: Senegin IV
KEGG compound C17761

[Cross-references]
  PubChem: 163311809
  KNApSAcK: C00050304
